MSH1 (SGD:S000001162)
Organism: Saccharomyces cerevisiae S288C
Type: Gene Ontology causal activity model

Annotated activities:
- MSH1 has ATP-dependent activity, acting on DNA [direct assay: PMID 7961999]
- MSH1 has dinucleotide insertion or deletion binding [direct assay: PMID 7961998]
- MSH1 has guanine/thymine mispair binding [direct assay: PMID 7961998]
- MSH1 acts in mismatch repair [mutant phenotype: PMID 15611870]
- MSH1 acts in DNA repair [mutant phenotype: PMID 1334021]
- MSH1 acts in mitochondrion organization [mutant phenotype: PMID 1334021]
- MSH1 acts in mitochondrial DNA repair [mutant phenotype: PMID 1334021]
Other statements:
- MSH1 (located in mitochondrion) [high throughput direct assay: PMID 16823961]